MNXR181166: alcohol dehydrogenase [NAD(P)+]

Reaction: (2E)-geranial + H(+) + NADPH = (1S,2R,4S)-neodihydrocarveol + NADP(+)
Mass and charge balanced.
Compounds:
- (2E)-geranial (MNXM1368412; chebi:16980), C10H16O, charge 0, SMILES CC(C)=CCC/C(C)=C/C=O
- H(+) (MNXM1; mnx:PROTON), H, charge 1, SMILES [H+]
- NADPH (MNXM738702; chebi:57783), C21H26N7O17P3, charge -4, SMILES NC(=O)C1=CN([C@@H]2O[C@H](COP(=O)([O-])OP(=O)([O-])OC[C@H]3O[C@@H](N4C=NC5=C4N=CN=C5N)[C@H](OP(=O)([O-])[O-])[C@@H]3O)[C@@H](O)[C@H]2O)C=CC1
- (1S,2R,4S)-neodihydrocarveol (MNXM4906; chebi:158), C10H18O, charge 0, SMILES C=C(C)[C@H]1CC[C@H](C)[C@H](O)C1
- NADP(+) (MNXM5; chebi:58349), C21H25N7O17P3, charge -3, SMILES NC(=O)C1=CC=C[N+]([C@@H]2O[C@H](COP(=O)([O-])OP(=O)([O-])OC[C@H]3O[C@@H](N4C=NC5=C4N=CN=C5N)[C@H](OP(=O)([O-])[O-])[C@@H]3O)[C@@H](O)[C@H]2O)=C1
EC numbers: 1.1.1.71 (alcohol dehydrogenase [NAD(P)(+)])

The same reaction in each source database:
- ModelSEED rxn35830 (alcohol dehydrogenase [NAD(P)+]; ALCOHOL-DEHYDROGENASE-NADP+-RXN.c.metaexp.CPD-10034_GERANIAL_NADP_NADPH; alcohol dehydrogenase [NAD(P)]; alcohol:NAD(P)+ oxidoreductase; aldehyde reductase (NADPH/NADH); retinal reductase): NADP + (1S,2R,4S)-Neo-dihydrocarveol = NADPH + H+ + Geranial
